Protein: MOB1B (MOB kinase activator 1B)
Species: Homo sapiens
Database: PhosphoSitePlus regulatory sites
Protein type: Activator; Protein kinase, regulatory subunit
UniProt: Q7L9L4

Modified sites with a known effect (3):
- T12 phosphorylation: FGSRSSKtFKPKKNI | function: molecular association, regulation; phosphorylation | process: cell cycle regulation; cell growth, altered | protein binding: NDR1 (induced); NDR2 (induced); LATS1 (induced); LATS2 (induced) | PMID 18328708; 19919647
- T35 phosphorylation: LLKHAEAtLGSGNLR | domain Mob1_phocein | function: molecular association, regulation; phosphorylation | process: cell cycle regulation; cell growth, altered | protein binding: NDR1 (induced); NDR2 (induced); LATS1 (induced); LATS2 (induced) | PMID 18328708; 19919647
- T74 phosphorylation: QINMLYGtITDFCTE | domain Mob1_phocein | function: molecular association, regulation | protein binding: NDR1 (induced); LATS2 (induced) | PMID 19919647
